A compound

Properties
* Formula: C7H11NO4
* Exact mass: 173.0688
* Mol weight: 173.17

Reactions
* Malonyl-CoA + (S)-1-Pyrroline-5-carboxylate + H2O <=> CoA + this compound + CO2 (R10485, EC 2.3.1.226)
* ATP + this compound <=> AMP + Diphosphate + (3S,5S)-Carbapenam-3-carboxylic acid (R10556, EC 6.3.3.6)

Pathways
* Carbapenem biosynthesis (map00332)
* Metabolic pathways (map01100)
* Biosynthesis of secondary metabolites (map01110)

Modules
* Carbapenem-3-carboxylate biosynthesis, pyrroline-5-carboxylate + malonyl-CoA => carbapenem-3-carboxylate (M00675)

The compound described above: (2S,5S)-trans-Carboxymethylproline
KEGG compound C17366
Also called: (2S,5S)-5-Carboxymethylproline

Cross-references
* PubChem: 96023719
* ChEBI: 45757
* PDB-CCD: SSC[PDBj]
* J-GLOBAL: J1.466.422J
